Organism: Homo sapiens

Causal relations, from stimulus to outcome:
- CCL11 (Eotaxin) up-regulates CCR3 by binding.
  Evidence (PMID 24702154; Homo sapiens): Eotaxin (CCL11) is a specific ligand for CCR3 and serves as a potent chemoattractant for eosinophils
- CCL11 up-regulates the activity of CCR3 by binding.
  Evidence (PMID 10706854; Homo sapiens, eosinophil): Eotaxin and other CC chemokines acting via CC chemokine receptor-3 (CCR3) are believed to play an integral role in the development of eosinophilic inflammation in asthma and allergic inflammatory diseases.
- Inflammation (phenotype) up-regulates IL4 (indirect).
  Evidence (PMID 11290754; Homo sapiens, eosinophil): Our findings indicate that chemokines acting via CCR3-initiated signaling pathways can very rapidly mobilize preformed stores of IL-4 from within human eosinophils. The means of extracellular release was by noncytotoxic, vesicular transport
- CCR3 (C-C chemokine receptor type 3) up-regulates the activity of ERK1/2 (protein family).
  Evidence (PMID 10706854; Homo sapiens, eosinophil): Activation of ERK2 and p38 by eotaxin is mediated through CCR3.
- CCR3 up-regulates ERK1/2 (protein family) (indirect).
  Evidence (PMID 11591790; Homo sapiens): We and others have recently found that eotaxin activates extracellular signal-regulated kinase (ERK)-1/2 and p38 mitogen-activated protein (MAP) kinases in eosinophils, and that these kinases are indispensable for eosinophil chemotaxis and degranulation
- CCR3 up-regulates the activity of p38 (protein family).
  Evidence (PMID 10706854; Homo sapiens, eosinophil): Activation of ERK2 and p38 by eotaxin is mediated through CCR3.
- CCR3 up-regulates p38 (protein family) (indirect).
  Evidence (PMID 11591790; Homo sapiens): We and others have recently found that eotaxin activates extracellular signal-regulated kinase (ERK)-1/2 and p38 mitogen-activated protein (MAP) kinases in eosinophils, and that these kinases are indispensable for eosinophil chemotaxis and degranulation
- p38 (protein family: MAPK13, MAPK12, MAPK11, MAPK14) up-regulates Actin_cytoskeleton_reorganization (phenotype) (indirect).
  Evidence (PMID 11591790; Homo sapiens): The p21 G protein Rho and its targets, Rho-associated coiled-coil forming protein kinases (p160ROCK/ROCK I/ROKβ and Rho kinase/ROCK II/ROKα), play a crucial role in actin cytoskeleton reorganization

Genes: CCL11, CCR3, IL4, MAPK1, MAPK11, MAPK12, MAPK13, MAPK14, MAPK3

Pathway: Eosinophil: CCL11
SIGNOR pathway: SIGNOR-EosCCL11

Eosinophils are key effector cells implicated in a great variety of inflammatory responses. Chemotactic response of eosinophils is mostly mediated by CC Chemokine Receptor-3 (CCR3). CCR3 recruitment by eotaxin-1 (CCL11) leads to activation of mitogen-activated protein kinases, ERK1/2 and p38MAPK.leading to inflammatory responses and cytoskeleton rearrangement.